Miscellaneous in Mycobacterium tuberculosis H37Rv
Subsystem of iNJ661, a genome-scale metabolic model of Mycobacterium tuberculosis H37Rv. It holds 5 reactions and 4 genes.

1. Inorganic diphosphatase (PPA), EC 3.6.1.1
   H2O + Diphosphate -> H+ + 2 Phosphate  (cytosol)
   Genes: ppa

2. HCO3 equilibration reaction (HCO3E), EC 4.2.1.1
   CO2 + H2O <-> H+ + Bicarbonate  (cytosol)
   Genes: Rv3273 or canB

3. Carboxylic acid dissociation (H2CO3D)
   CO2 + H2O <-> Carbonic acid  (cytosol)
   Genes: Rv3273 or canB

4. ECHH 0 (ECHH_0)
   2 Ferredoxin (oxidized) 2[4Fe-4S] + Hydrogen <-> 2 Ferredoxin (reduced) 2[4Fe-4S] + 2 H+  (cytosol)

5. 4 carboxymuconolactone decarboxylase (CMLDC), EC 4.1.1.44
   4-Carboxymuconolactone -> 5-Oxo-4,5-dihydrofuran-2-acetate + CO2 + H+  (cytosol)
   Genes: Rv0771

Genes: ppa, Rv3273, canB, Rv0771